Reaction: NAD+ + L-Arabitol <-> NADH + H+ + L-Ribulose (SABIO-RK)

Ovis aries: L-iditol 2-dehydrogenase (EC 1.1.1.14), SORD (P07846). Source: Substrate specificity of sheep liver sorbitol dehydrogenase (PMID 9461546).
  NAD+ + L-Arabitol => H+ + NADH + L-Ribulose; tissue liver; pH 7.4, 23.5 °C; concentration(L-Arabitol) 0.017 to 0.43 M, kcat 0.5 s^-1, concentration(NAD+) 0.001 M, Km(L-Arabitol) 0.086 M, kcat/Km(L-Arabitol) 5800 M^-1 s^-1
  NAD+ + L-Arabitol => L-Ribulose + H+ + NADH; tissue liver; pH 9.9, 23.5 °C; kcat/Km(L-Arabitol) 1.21e+05 M^-1 s^-1, concentration(NAD+) 0.001 M, concentration(L-Arabitol) 0.0028 to 0.07 M, Km(L-Arabitol) 0.014 M, kcat 1.7 s^-1